Pathway: propanoate degradation
Organism: Helicobacter pylori (strain ATCC 700392 / 26695) (Campylobacter pylori)

Class: Organic acid metabolism

Member: Aconitate hydratase B, gene acnB (HP_0779), UniProt P56418, EC 4.2.1.3, 4.2.1.99
  citrate = D-threo-isocitrate [RHEA:10336]
  (2S,3R)-3-hydroxybutane-1,2,3-tricarboxylate = 2-methyl-cis-aconitate + H2O [RHEA:17941]
  Cofactors: [4Fe-4S] cluster
  Evidence for the pathway: by similarity
